EC 1.7.1.10: hydroxylamine reductase (NADH) (BRENDA)
Synonyms: ammonium dehydrogenase, EC 1.6.6.11, hybrid cluster protein, N-hydroxy amine reductase, NADH-hydroxylamine reductase, PG0893, reductase, hydroxylamine
KEGG pathways: Microbial metabolism in diverse environments; Nitrogen metabolism
MetaCyc pathways: alkylnitronates degradation; nitrate reduction V (assimilatory); protein S-nitrosylation and denitrosylation

Wang, R.; Nicholas, D.J.D. Some properties of nitrite and hydroxylamine reductases from Derxia gummosa (1986), Phytochemistry, 25, 2463-2469.
Organisms: Derxia gummosa
Protein: nitrite and hydroxylamine reductase are associated within the same enzyme
Substrates and products: hydroxylamine + NADH -> NH3 + NAD+ + H2O (100% activity with NADH, 46% with NADPH, 117% with FADH2, 105% with FMNH2, 220% with methylviologen, 210% with benzyl viologen, 57% with Na2S2O4); NO2- + NADH -> NH3 + H2O + NAD+ (enzyme has both nitrite reductase and hydroxylamine reductase activity, main function may be nitrite reduction)
Cofactors: NADH
Inhibitors (-): 1-cyclohexyl-3-(2-morpholinoethyl)carbodiimide metho-p-toluenesulfonate (1.5 mM, 68% inhibition, hydroxylamine protects); 2,2'-dipyridyl; 8-hydroxyquinoline (0.1 mM, 50% inhibition of hydroxylamine reductase activity); Antimycin 1 (0.1 mM, 26% inhibition of hydroxylamine reductase activity); dinitrophenol (0.1 mM, 80% inhibition of hydroxylamine reductase activity); Iodine (0.5 mM, 80% inhibition, preincubation with hydroxylamine protects); N-ethylmaleimide (0.1 mM, 58% inhibition of hydroxylamine reductase activity); NADH (inhibits in absence of hydroxylamine); nitrite (nitrite and hydroxylamine reductase activity are associated with the same enzyme, nitrite and hydroxylamine are competitive for the same binding site); p-chloromercuribenzoate (0.1 mM, 67% inhibition of hydroxylamine reductase activity); potassium cyanide; potassium thiocyanate (0.1 mM, 90% inhibition of hydroxylamine reductase activity, nitrite reductase activity is not inhibited); Rose bengal (0.5 mM, 94% inhibition); rotenone (0.1 mM, 52% inhibition of hydroxylamine reductase activity)
Ki: 0.52 mM for NO2-
KM: 0.0048 mM for NO2-; 0.15 mM for NADH; 5.3 mM for hydroxylamine
Specific activity: 0.422 µmol/min/mg (reduction of nitrite); 0.68 µmol/min/mg (reduction of hydroxylamine)
Purification: nitrite and hydroxylamine reductase are associated with the same enzyme

Wolfe, M.T.; Heo, J.; Garavelli, J.S.; Ludden, P.W. Hydroxylamine reductase activity of the hybrid cluster protein from Escherichia coli (2002), J. Bacteriol., 184, 5898-5902.
Organisms: Escherichia coli
Substrates and products: hydroxylamine + NADH -> NH3 + NAD+ + H2O (anaeorobically in the presence of methyl viologen)
Cofactors: iron-sulfur centre; NADH
Metals and ions: CN- (stimulating at concentrations above 5 mM, inhibitory after 1 h preincubation); CO (slight inhibition)
Inhibitors (-): CN- (inhibitory after 1 h preincubation)
Specific activity: 458 µmol/min/mg (pH 9.0)
pH optimum: 9
pH range: 7-10
Names used: hybrid cluster protein (formerly primane protein, displays hydroxylamine reductase activity)

Kadlubar, F.F.; Ziegler, D.M. Properties of a NADH-dependent N-hydroxy amine reductase isolated from pig liver microsomes (1974), Arch. Biochem. Biophys., 162, 83-92.
Organisms: Sus scrofa
Protein: microsomal multicomponent enzyme system consisting of NADH, cytochrome b5, cytochrome b5 reductase and a third unidentified protein, catalyzes reduction of hydroxylamine and a number of its mono- and disubstituted derivatives
Substrates and products: hydroxylamine + NADH -> NH3 + NAD+ + H2O (30-40% activity with NADPH)
Cofactors: NADH
Localisation: microsome
Source tissue: liver
Subunits: 3 protein fractions are required to reconstitute NADH-hydroxylamine reductase activity: detergent-extracted cytochrome b5 and its flavoprotein and a third microsomal protein
Oxidation stability: very unstable in the absence of sulfhydryl protecting agents, stable in the presence of 0.2 mM dithiothreitol

Kadlubar, F.F.; Mckee, E.M.; Ziegler, D.M. Reduced pyridine nucleotide-dependent N-hydroxy amine oxidase and reductase activities of hepatic microsomes (1973), Arch. Biochem. Biophys., 156, 46-57.
Organisms: Sus scrofa
Protein: microsomal multicomponent enzyme system consisting of NADH, cytochrome b5, cytochrome b5 reductase and a third unidentified protein, catalyzes reduction of hydroxylamine and a number of its mono- and disubstituted derivatives
Substrates and products: hydroxylamine + NADH -> NH3 + NAD+ + H2O; N,N-dimethylhydroxylamine + NADH -> dimethylamine + NAD+ + H2O; N-hydroxyamphetamine + NADH -> amphetamine + NAD+ + H2O; N-hydroxypiperidine + NADH -> piperidine + NAD+ + H2O; N-methyl-N-benzyl-hydroxylamine + NADH -> N-methylbenzylamine + NAD+ + H2O; N-methyl-N-n-octyl-hydroxylamine + NADH -> N-methyl-n-octylamine + NAD+ + H2O; N-methylhydroxylamine + NADH -> methylamine + NAD+ + H2O; phenylhydroxylamine + NADH -> phenylamine + NAD+ + H2O
Cofactors: NADH
Inhibitors (-): not inhibited by 0.1 mM KCN, NaN3, EDTA, CO and O2
Localisation: microsome
Source tissue: kidney; liver
pH optimum: 6.3
Temperature optimum: 37 °C (assay at)

Bernheim, M.L.C. The reduction of hydroxylamine and some aryl hydroxamates by liver mitochondria from mammals and birds (1972), Enzymologia, 43, 167-176.
Organisms: Bos taurus, Canis lupus familiaris, Cavia porcellus, Cricetinae, Gallus gallus, Mus musculus, no activity in Amphibia, no activity in fish, no activity in reptilia, Oryctolagus cuniculus, Ovis aries, Pigeon, Rattus norvegicus, Sus scrofa, Didelphidae
Protein: very low activity [Didelphidae]
Reaction and mechanism: NH3 + NAD+ + H2O = hydroxylamine + NADH + H+ (also acts on hydroxamates) [Gallus gallus, Cavia porcellus, Mus musculus, Rattus norvegicus, Bos taurus, Oryctolagus cuniculus, Ovis aries, Pigeon, Canis lupus familiaris, Didelphidae, Cricetinae]
Substrates and products: anthranillic hydroxamate + NADH + H+ -> anthranilamide + NAD+ + H2O (activity in liver mitochondria) [Gallus gallus, Cavia porcellus, Mus musculus, Rattus norvegicus, Bos taurus, Oryctolagus cuniculus, Ovis aries, Pigeon, Canis lupus familiaris, Didelphidae, Cricetinae]; hydroxylamine + NADH -> NH3 + NAD+ + H2O [Gallus gallus, Cavia porcellus, Mus musculus, Sus scrofa, Bos taurus, Oryctolagus cuniculus, Ovis aries, Pigeon, Canis lupus familiaris, Didelphidae, Cricetinae]; hydroxylamine + NADH -> NH3 + NAD+ + H2O (very low activity with phenylhydroxylamine) [Rattus norvegicus]; hydroxylamine + NADH -> NH3 + NAD+ + H2O (no reduction of N,N-diethyl or O-methyl compounds) [Rattus norvegicus]; N-methylhydroxylamine + NADH -> methylamine + NAD+ + H2O [Rattus norvegicus, Sus scrofa]; phenylhydroxylamine + NADH -> phenylamine + NAD+ + H2O [Rattus norvegicus, Sus scrofa]
Cofactors: NADH [Gallus gallus, Cavia porcellus, Mus musculus, Rattus norvegicus, Sus scrofa, Bos taurus, Oryctolagus cuniculus, Ovis aries, Pigeon, Canis lupus familiaris, Didelphidae, Cricetinae]
Inhibitors (-): Bromelain [Rattus norvegicus]; butanol [Rattus norvegicus]; CaCl2 (reactivation by washing) [Rattus norvegicus]; deoxycholic acid [Rattus norvegicus]; Duponol C [Rattus norvegicus]; ethanol [Rattus norvegicus]; KCl (reactivation by washing) [Rattus norvegicus]; Murine phospholipase [Rattus norvegicus]; N-Methyl hydroxylamine [Rattus norvegicus]; NaCl (reactivation by washing) [Rattus norvegicus]; papain [Rattus norvegicus]; phosphate [Rattus norvegicus]; Propanol [Rattus norvegicus]; Sodium arsenate [Rattus norvegicus]; Subtilopeptidase A [Rattus norvegicus]; Trypsin [Rattus norvegicus]; Uranyl acetate (ATP, ADP, sodium diphosphate restores activity) [Rattus norvegicus]
Localisation: membrane (firmly attached to mitochondrial membrane) [Rattus norvegicus]; mitochondrion [Mus musculus, Sus scrofa, Oryctolagus cuniculus, Ovis aries, Didelphidae]; mitochondrion (firmly attached to membrane) [Rattus norvegicus]
Source tissue: liver [Mus musculus, Rattus norvegicus, Sus scrofa, Oryctolagus cuniculus, Ovis aries, Canis lupus familiaris, Didelphidae]

Bernheim, M.L.C.; Hochstein, P. Reduction of hydroxylamine by rat liver mitochondria (1968), Arch. Biochem. Biophys., 124, 436-442.
Organisms: Rattus norvegicus
Substrates and products: hydroxylamine + NADH -> NH3 + NAD+ + H2O (enzyme also reduces anthranilic hydroxamic acid and nicotinic hydroxamic acid, affinity is about twenty times lower than for hydroxylamine); hydroxylamine + NADH -> NH3 + NAD+ + H2O (NADH is 1.5fold more effective than NADPH)
Cofactors: NADH; NADPH (about 65% of the activity with NADH)
Inhibitors (-): HgCl2 (1 mM, complete inhibition); KCN; N-ethylmaleimide (1 mM, 50% inhibition); p-chloromercuribenzoate (1 mM, complete inhibition); p-hydroxymercuribenzoate; phosphate
Localisation: mitochondrion
Source tissue: liver
pH range: 5.4-8.4 (pH 5.4: considerable activity in Tris-maleate buffer, pH 8.4: about 50% activity); 5.5-7.2 (pH 5.5: about 70% of activity maximum, pH 7.2: 50% activity)
Thermal stability: 27 °C (stable for more than 1 h); 38 °C (1 h, inactivation)

Bernheim, M.L.C. The hydroxylamine reductase of mitochondria (1969), Arch. Biochem. Biophys., 134, 408-413.
Organisms: Rattus norvegicus
Substrates and products: hydroxylamine + NADH -> NH3 + NAD+ + H2O (possible identity of hydroxylamine reductase and the enzyme which reduces anthranilic hydroxamic acid to the amide)
Cofactors: NADH
Inhibitors (-): HgCl2; N-ethylmaleimide (not inhibited); p-chloromercuribenzoate (0.05 mM, complete inhibition, subsequent addition of 3 mM cysteine restores the activity); phosphate; Sodium arsenate
KM: 0.5 mM for hydroxylamine
Localisation: membrane (firmly attached to mitochondrial membrane); mitochondrion (firmly attached to membrane)
Source tissue: liver
pH stability: 5.4 (complete loss of activity after brief exposure); 8.4 (no loss of activity after brief exposure)
Thermal stability: NADH prevents heat damage; 40 °C (membrane bound enzyme, 10 min, pH 7.4, dithiothreitol, no loss of activity); 50 °C (membrane bound enzyme, 10 min, pH 7.4, dithiothreitol, 50% loss of activity); 60 °C (membrane bound enzyme, pH 7.4, dithiothreitol, complete loss of activity)
Stability: dithiothreitol stabilizes during storage; freezing partially inactivates membrane bound enzyme; NADH prevents heat damage; solubilization with deoxycholate, n-butanol or acetone destroys membrane bound enzyme

Roussos, G.G.; Nason, A. Pyridine nucleotide-nitrite and -hydroxylamine enzymes from soybean leaves (1960), J. Biol. Chem., 235, 2997-3007.
Organisms: Glycine max
Protein: soybean
Substrates and products: hydroxylamine + NADH -> NH3 + NAD+ + H2O (NADH is 1.5fold more effective than NADPH)
Cofactors: purified enzyme: absolute requirement for an unidentified, dissociable, heat-stable, organic factor obtained from soybean leaf extract, no flavin requirement; NADH; NADPH (about 65% of the activity with NADH)
Metals and ions: Mn2+ (0.1 mM, approx. 6fold stimulation)
Inhibitors (-): 2,2'-dipyridyl (1 mM, 84% inhibition); 8-hydroxyquinoline (1 mM, complete inhibition); hydrazine (1 mM, complete inhibition); KCN (0.1 mM, complete inhibition); NaN3 (1 mM, complete inhibition); o-phenanthroline (1 mM, complete inhibition); p-chloromercuribenzoate (0.1 mM, complete inhibition); potassium ethyl xanthate; Salicylaldoxime; Sodium diethyl dithiocarbamate (1 mM, complete inhibition)
Specific activity: 794.1 units/mg, 1 unit is defined as that amount of enzyme which causes a rate of change in extinction of 0.001 per minute
Localisation: soluble
Source tissue: leaf
pH optimum: 6.6-7.1
Thermal stability: 50 °C (complete loss of activity after 5 min)
Storage: -20°C, 1 month, 60-90% loss of activity; 4°C, 1 week, no loss in activity
Purification: enzyme not seperated from pyridine nucleotide-nitrite reductase

Zucker, M.; Nason, A. A pyridine nucleotide-hydroxylamine reductase from Neurospora (1955), J. Biol. Chem., 213, 463-478.
Organisms: Neurospora crassa
Substrates and products: hydroxylamine + NADH => NH3 + NAD+ + H2O (no other substances beside nitrite and dinitrobenzene stimulate oxidation of NADPH); hydroxylamine + NADH => NH3 + NAD+ + H2O (no activity with O-methylhydroxylamine, hydrazine, nitrophenylhydroxylamine and salicylhydroxamic acid); hydroxylamine + NADPH + H+ <=> NH3 + NADP+ + H2O; NO2- + NADH -> NH3 + H2O + NAD+
Cofactors: FAD (stimulates); NADH; NADPH
Inhibitors (-): 2,2'-dipyridyl; 8-hydroxyquinoline; Cu2+; KCN (0.1 mM, complete inhibition); NaN3; o-phenanthroline; potassium ethyl xanthate; Salicylaldoxime; Sodium diethyl dithiocarbamate; sulfite
KM: 0.07 mM for NADH; 0.1 mM for NADPH; 3.8 mM for hydroxylamine
Specific activity: 360.0 units/mg, 1 unit is defined as that amount of enzyme which causes a rate of change in extinction of 0.001 per minute
pH stability: 7.5-9.5 (highest stability)
Thermal stability: 50 °C (5 min, stable)
Stability: dialysis against 3 mM sodium diphosphate, 1 mM cysteine solution, pH 8, 2 h, less than 50% loss of activity, against 10 mM phosphate, pH 8, 1 h, complete loss of activity; little or no activity in phosphate buffer unless 1 mM EDTA is included in the reaction mixture
Storage: -15°C, slow loss of activity over several weeks; 4°C, overnight
Purification: partial

Siegel, L.M.; Leinweber, F.J.; Monty, K.J. Characterization of the sulfite and hydroxylamine reductases of Neurospora crassa (1965), J. Biol. Chem., 240, 2705-2711.
Organisms: Neurospora crassa
Protein: 3 hydroxylamine reductases: one is identical with sulfite reductase and is absolutely specific for NADPH, accepts hydroxylamine and sulfate as substrates at a common binding site, a second hydroxylamine reductase uses either NADH or NADPH and is stimulated by FAD, a third hydroxylamine reductase is also able to accept NADH and NADPH
Natural substrates and products: hydroxylamine + NADH -> NH3 + NAD+ + H2O (involved in pathway of nitrate reduction)
Substrates and products: hydroxylamine + NADH -> NH3 + NAD+ + H2O (NADPH is 2fold more effective than NADH)
Cofactors: NADH
Inhibitors (-): sulfite (uncompetitive vs. hydroxylamine)
Ki: 0.7 mM for sulfite

Clement, B.; Lomb, R.; Woller, W. Isolation and characterization of the protein components of the liver microsomal O2-insensitive NADH-benzamidoxime reductase (1997), J. Biol. Chem., 272, 19615-19620.
Organisms: Homo sapiens, Sus scrofa
Substrates and products: benzamidoxime + NADH + H+ -> benzamidine + NAD+ + H2O [Homo sapiens]; benzamidoxime + NADH + H+ -> benzamidine + NAD+ + H2O (reconstituted enzyme complex from liver microsomes consisting of NADH, cytochrome b5, cytochrome b5 reductase, a P450 isoenzyme and phosphatidylcholin, 40% activity with NADPH) [Sus scrofa]; guanoxabenz + NADH -> ? [Homo sapiens]; guanoxabenz + NADH -> ? (reconstituted enzyme complex from liver microsomes consisting of NADH, cytochrome b5, cytochrome b5 reductase, a P450 isoenzyme and phosphatidylcholin, 40% activity with NADPH) [Sus scrofa]; N-hydroxydebrisoquine + NADH -> debrisquine + NAD+ + H2O [Homo sapiens]; N-hydroxydebrisoquine + NADH -> debrisquine + NAD+ + H2O (reconstituted enzyme complex from liver microsomes consisting of NADH, cytochrome b5, cytochrome b5 reductase, a P450 isoenzyme and phosphatidylcholin, 40% activity with NADPH) [Sus scrofa]
Cofactors: NADH [Homo sapiens, Sus scrofa]
Inhibitors (-): N-Methylhydroxylamine [Homo sapiens]; N-Methylhydroxylamine (0.5 mM, complete inhibition) [Sus scrofa]
Localisation: microsome [Homo sapiens, Sus scrofa]
Source tissue: liver [Homo sapiens, Sus scrofa]

King, R.S.; Teitel, C.H.; Shaddock, J.G.; Casciano, D.A.; Kadlubar, F.F. Detoxification of carcinogenic aromatic and heterocyclic amines by enzymatic reduction of the N-hydroxy derivative (1999), Cancer Lett., 143, 167-171.
Organisms: Homo sapiens, Rattus norvegicus
Protein: HepG2 cells [Homo sapiens]; primary hepatocytes [Rattus norvegicus]
Natural substrates and products: N-hydroxy-arylamines + NADH -> N-arylamines + NAD+ + H2O (enzyme may be involved in detoxification pathway of carcinogenic aromatic and heterocyclic amines) [Homo sapiens, Rattus norvegicus]
Substrates and products: N-hydroxy-1-naphthylamine + NADH -> 1-naphthylamine + NAD+ + H2O [Homo sapiens]; N-hydroxy-1-naphthylamine + NADH -> 1-naphthylamine + NAD+ + H2O (activity in liver microsomes) [Rattus norvegicus]; N-hydroxy-2-amino-1-methyl-6-phenylimidazo[4,5-b]pyridine + NADH -> 2-amino-1-methyl-6-phenylimidazo[4,5-b]pyridine + NAD+ + H2O [Homo sapiens]; N-hydroxy-2-amino-1-methyl-6-phenylimidazo[4,5-b]pyridine + NADH -> 2-amino-1-methyl-6-phenylimidazo[4,5-b]pyridine + NAD+ + H2O (activity in liver microsomes, primary rat hepatocytes and human HepG2 cells) [Rattus norvegicus]; N-hydroxy-2-amino-3,8-dimethylimidazo[4,5-f]quinoxaline + NADH -> 2-amino-3-methylimidazo[4,5-f]quinoxaline + NAD+ + H2O [Homo sapiens]; N-hydroxy-2-amino-3,8-dimethylimidazo[4,5-f]quinoxaline + NADH -> 2-amino-3-methylimidazo[4,5-f]quinoxaline + NAD+ + H2O (activity in liver microsomes) [Rattus norvegicus]; N-hydroxy-2-amino-alpha-carboline + NADH -> 2-amino-alpha-carboline + NAD+ + H2O [Homo sapiens]; N-hydroxy-2-amino-alpha-carboline + NADH -> 2-amino-alpha-carboline + NAD+ + H2O (activity in liver microsomes) [Rattus norvegicus]; N-hydroxy-2-aminofluorene + NADH -> 2-aminofluorene + NAD+ + H2O [Homo sapiens]; N-hydroxy-2-aminofluorene + NADH -> 2-aminofluorene + NAD+ + H2O (activity in liver microsomes) [Rattus norvegicus]; N-hydroxy-2-naphthylamine + NADH -> 2-naphthylamine + NAD+ + H2O [Homo sapiens]; N-hydroxy-2-naphthylamine + NADH -> 2-naphthylamine + NAD+ + H2O (activity in liver microsomes) [Rattus norvegicus]; N-hydroxy-4,4'-methylenebis(2-chloroaniline) + NADH -> 4,4'-methylenebis(2-chloroaniline) + NAD+ [Homo sapiens]; N-hydroxy-4,4'-methylenebis(2-chloroaniline) + NADH -> 4,4'-methylenebis(2-chloroaniline) + NAD+ (activity in liver microsomes) [Rattus norvegicus]; N-hydroxy-4-aminoazobenzene + NADH -> 4-aminoazobenzene + NAD+ + H2O [Homo sapiens]; N-hydroxy-4-aminoazobenzene + NADH -> 4-aminoazobenzene + NAD+ + H2O (activity in liver microsomes) [Rattus norvegicus]; N-hydroxy-4-aminobiphenyl + NADH -> 4-aminobiphenyl + NAD+ + H2O [Homo sapiens]; N-hydroxy-4-aminobiphenyl + NADH -> 4-aminobiphenyl + NAD+ + H2O (activity in liver microsomes) [Rattus norvegicus]; N-hydroxy-aniline + NADH -> aniline + NAD+ + H2O [Homo sapiens]; N-hydroxy-aniline + NADH -> aniline + NAD+ + H2O (activity in liver microsomes) [Rattus norvegicus]
Cofactors: NADH [Homo sapiens, Rattus norvegicus]
Localisation: microsome [Homo sapiens, Rattus norvegicus]
Source tissue: liver [Homo sapiens, Rattus norvegicus]

Bagchi, S.N.; Shakila, T.M. Characterization of oxime metabolizing enzymes in a cyanobacterium Phormidium uncinatum, utilizing ethyl acetohydroxamate as sole nitrogen source (1999), Indian J. Exp. Biol., 37, 990-994.
Organisms: Phormidium uncinatum, cyanobacterium
Cofactors: NADH [Phormidium uncinatum]

Trepanier, L.A.; Miller, J.L. NADH-dependent reduction of sulphamethoxazole hydroxylamine in dog and human liver microsomes (2000), Xenobiotica, 30, 1111-1121.
Organisms: Canis lupus familiaris, Homo sapiens
Protein: 2 enzyme forms are present, one may be identical to the multienzyme complex from pig [Canis lupus familiaris, Homo sapiens]
Substrates and products: sulphamethoxazole hydroxylamine + NADH + H+ -> sulphamethoxazole + NAD+ + H2O (activity in liver microsomes, NADH is preferred; product: antimicrobial for the treatment of gastrointestinal, urinary and respiratory pathogens) [Homo sapiens, Canis lupus familiaris]
Cofactors: NADH [Homo sapiens, Canis lupus familiaris]
Inhibitors (-): not inhibited by a nitrogen atmosphere; not inhibited by azide, CO, dextromethorphan or erythromycin [Canis lupus familiaris]; not inhibited by azide, CO, dextromethorphan or erythromycin [Homo sapiens]; N-Methylhydroxylamine [Canis lupus familiaris, Homo sapiens]; p-hydroxymercuribenzoate [Canis lupus familiaris, Homo sapiens]
Localisation: microsome [Homo sapiens, Canis lupus familiaris]
Source tissue: liver [Homo sapiens, Canis lupus familiaris]

Heo, J.; Wolfe, M.T.; Staples, C.R.; Ludden, P.W. Converting the NiFeS carbon monoxide dehydrogenase to a hydrogenase and a hydroxylamine reductase (2002), J. Bacteriol., 184, 5894-5897.
Organisms: Rhodospirillum rubrum
Protein: engineered enzyme, H256V mutant of carbon monoxide dehydrogenase displays hydroxylamine reductase activity
Substrates and products: hydroxylamine + NADH -> NH3 + NAD+ + H2O (in the presence of a reduced viologen dye)
Cofactors: NADH

Cabello, P.; Pino, C.; Olmo-Mira, M.F.; Castillo, F.; Roldan, M.D.; Moreno-Vivian, C. Hydroxylamine assimilation by Rhodobacter capsulatus E1F1. Requirement of the hcp gene (hybrid cluster protein) located in the nitrate assimilation nas gene region for hydroxylamine reduction (2004), J. Biol. Chem., 279, 45485-45494.
Organisms: Rhodobacter capsulatus, Rhodobacter capsulatus E1F1
Protein: highest activity in cells grown in the presence of hydroxylamine [Rhodobacter capsulatus, Rhodobacter capsulatus E1F1]
Natural substrates and products: hydroxylamine + NADH -> NH3 + NAD+ + H2O (involved in the assimilation of toxic hydroxylamine formed during nitrate assimilation) [Rhodobacter capsulatus, Rhodobacter capsulatus E1F1]
Substrates and products: hydroxylamine + methyl viologen -> NH3 + H2O + ? [Rhodobacter capsulatus, Rhodobacter capsulatus E1F1]; hydroxylamine + NADH -> NH3 + H2O + NAD+ (only native, not recombinant protein, recombinant protein lacks NADH oxidoreductase activity) [Rhodobacter capsulatus, Rhodobacter capsulatus E1F1]
Cofactors: iron-sulfur centre ([2Fe-2S] and [4Fe-2S-2O]) [Rhodobacter capsulatus]; NADH [Rhodobacter capsulatus]
Inhibitors (-): 2,2'-dipyridyl [Rhodobacter capsulatus]; CN- [Rhodobacter capsulatus]; dithioerythritol [Rhodobacter capsulatus]; o-phenanthroline (strong inhibition) [Rhodobacter capsulatus]
KM: 0.007 mM for methyl viologen (pH 9.3, 40°C) [Rhodobacter capsulatus]; 1 mM for hydroxylamine (pH 9.3, 40°C) [Rhodobacter capsulatus]
Molecular weight: 53000 Da (SDS-PAGE) [Rhodobacter capsulatus]; 57800 Da (calculated from the deduced amino acid sequence) [Rhodobacter capsulatus]
pH optimum: 9.3 [Rhodobacter capsulatus]
Temperature optimum: 40 °C [Rhodobacter capsulatus]
Cloning: expressed in Escherichia coli JM109 as His-tag fusion protein [Rhodobacter capsulatus]
Purification: recombinant protein using His-tag [Rhodobacter capsulatus]
Names used: hybrid cluster protein (formerly primane protein, displays hydroxylamine reductase activity) [Rhodobacter capsulatus]

Boutrin, M.C.; Wang, C.; Aruni, W.; Li, X.; Fletcher, H.M. Nitric oxide stress resistance in Porphyromonas gingivalis is mediated by a putative hydroxylamine reductase (2012), J. Bacteriol., 194, 1582-1592.
Organisms: Porphyromonas gingivalis, Porphyromonas gingivalis ATCC BAA-308
Protein: hcp (Q7MVY0) [Porphyromonas gingivalis, Porphyromonas gingivalis ATCC BAA-308]
Function: physiological function (an allelic exchange mutant strain is black pigmented and shows growth rates and gingipain and hemolytic activities similar to those of the wild-type strain. The mutant is more sensitive to nitric oxide than the wild type. The strain shows sensitivity to oxidative stress similar to that of the wild-type strain) [Porphyromonas gingivalis]
Expression: up-regulated (in cells exposed to nitric oxide, enzyme is upregulated 1.4fold. In addition, 178 genes are upregulated and 201 genes downregulated more than 2fold) [Porphyromonas gingivalis]
Names used: PG0893 [Porphyromonas gingivalis]